Pathway figure: Upregulation of the MAPK pathway in tumor cells leads to proliferation and progression of thyroid cancer
Paper: Targeted Therapy for Advanced Thyroid Cancer: Kinase Inhibitors and Beyond. Maria E Cabanillas, et al. Endocr Rev. 2019 Dec;40(6):1573-1604. PMC7341904, F1
Candidate Homo sapiens genes, from OCR of the figure and alias matching: RET, BRAF, MTOR, CD28, SSTR2

Caption: Upregulation of the MAPK pathway in tumor cells leads to proliferation and progression of thyroid cancer. Increased signaling along the MAPK pathway is caused by genetic mutations occurring in the pathway (such as those of BRAF and RAS), activation of receptor tyrosine kinases due to mutations (such as those of RET), overactivation of these kinases by growth factors, and fusion receptor tyrosine kinases (such as RET and NTRK fusions). Shown are several drugs capable of targeting upstream receptor tyrosine kinases, specific mutations, and genetic rearrangements that are either FDA approved for thyroid cancer or of interest in treating this disease. Furthermore, constitutively activated MEK (due to BRAF V600E or RAS mutations) leads to decreased expression of thyroid-specific genes, particularly NIS, resulting in RAI refractoriness. Inhibition of BRAF or MEK reverses this effect and restores RAI avidity. Furthermore, complex interplay between the immune system and cancer cells exists, including inhibitory and stimulatory interactions. Expression of inhibitory ligands such as programmed death-ligand 1 (PD-L1) on tumor cells effectively turns off the T cells, leading to evasion of the immune response. Blockade of such signals with checkpoint inhibitor drugs is depicted in the figure. Several immunotherapeutic drugs are approved for several solid tumors but not thyroid cancer. CTLA-4, cytotoxic T-lymphocyte–associated protein 4; FGFR, fibroblast growth factor receptor; MHC, major histocompatibility complex; NIS, sodium iodide symporter; PD-1, programmed cell death protein 1; PI3K, phosphoinositide 3-kinase; TCR, T-cell receptor.
